MNXR196046: R07884

Reaction: malonyl-CoA (MNXM1106093) + Pelargonidin 3-O-(6-O-malonyl-beta-D-glucoside) (MNXM1368886) = Pelargonidin 3-O-3'',6''-O-dimalonylglucoside (MNXM1366624) + CoA (MNXM727276)
Mass and charge balanced.
Compounds:
- malonyl-CoA (MNXM1106093; chebi:57384), C24H33N7O19P3S, charge -5, SMILES CC(C)(COP(=O)([O-])OP(=O)([O-])OC[C@H]1O[C@@H](N2C=NC3=C2N=CN=C3N)[C@H](O)[C@@H]1OP(=O)([O-])[O-])[C@@H](O)C(=O)NCCC(=O)NCCSC(=O)CC(=O)[O-]
- Pelargonidin 3-O-(6-O-malonyl-beta-D-glucoside) (MNXM1368886; seedM:cpd09273), C24H21O13, charge -1, SMILES O=C([O-])CC(=O)OC[C@H]1O[C@@H](OC2=C(C3=CC=C(O)C=C3)OC3=CC(O)=CC(=O)C3=C2)[C@H](O)[C@@H](O)[C@@H]1O
- Pelargonidin 3-O-3'',6''-O-dimalonylglucoside (MNXM1366624; seedM:cpd15004), C27H22O16, charge -2, SMILES O=C([O-])CC(=O)OC[C@H]1O[C@@H](OC2=C(C3=CC=C(O)C=C3)OC3=CC(O)=CC(=O)C3=C2)[C@H](O)[C@@H](OC(=O)CC(=O)[O-])[C@@H]1O
- CoA (MNXM727276; chebi:57287), C21H32N7O16P3S, charge -4, SMILES CC(C)(COP(=O)([O-])OP(=O)([O-])OC[C@H]1O[C@@H](N2C=NC3=C2N=CN=C3N)[C@H](O)[C@@H]1OP(=O)([O-])[O-])[C@@H](O)C(=O)NCCC(=O)NCCS
EC numbers: 2.3.1.-

The same reaction in each source database:
- ModelSEED rxn07674 (R07884): Malonyl-CoA + Pelargonidin 3-O-(6-O-malonyl-beta-D-glucoside) = CoA + Pelargonidin 3-O-3'',6''-O-dimalonylglucoside
